MNXR140904: RXN-9575.c

Reaction: methoxyfuraneol (enol form) = Mesifurane
Mass and charge balanced.
Compounds:
- methoxyfuraneol (enol form) (MNXM12248; seedM:cpd22608), C7H10O3, charge 0, SMILES COC1=C(C)OC(C)C1=O
- Mesifurane (MNXM723070; chebi:169411), C7H10O3, charge 0, SMILES COC1=C(C)OC(C)C1=O

The same reaction in each source database:
- MetaCyc RXN-9575: mesifurane <=> mesifurane (enol form)
- ModelSEED rxn25675 (RXN-9575.c): methoxyfuraneol (keto form) = methoxyfuraneol (enol form)
